mRNA-decapping enzyme subunit 2
KEGG ortholog K12613
Symbol: DCP2
EC: 3.6.1.62

## Reactions catalysed
  m7G(5')pppR-mRNA + H2O <=> N7-Methylguanosine 5'-diphosphate + 5'-Phospho-[mRNA] (R10815)

## Pathways
  RNA degradation (map03018)

## Functional classification
  KEGG Orthology (KO) > Brite Hierarchies > Protein families: genetic information processing > Messenger RNA biogenesis
  Enzymes > 3. Hydrolases > 3.6  Acting on acid anhydrides > 3.6.1  In phosphorus-containing anhydrides > 3.6.1.62  5'-(N7-methylguanosine 5'-triphospho)-[mRNA] hydrolase
  Messenger RNA biogenesis > Eukaryotic type > mRNA surveillance and transport factors > mRNA cycle factors > P-body specific factors
  Messenger RNA biogenesis > Eukaryotic type > mRNA degradation factors > 5'-3' decay > Decapping complex

## Genes in model organisms
  Homo sapiens (human): DCP2
  Mus musculus (house mouse): Dcp2
  Drosophila melanogaster (fruit fly): DCP2
  Caenorhabditis elegans (nematode): dcap-2
  Saccharomyces cerevisiae (budding yeast): DCP2
  Arabidopsis thaliana (thale cress): DCP2
  Rattus norvegicus (rat): Dcp2
  Danio rerio (zebrafish): dcp2
  Schizosaccharomyces pombe (fission yeast): dcp2
  Oryza sativa japonica (Japanese rice): 4331069

## References
  Piccirillo C et al. Functional characterization of the mammalian mRNA decapping enzyme hDcp2. RNA 9:1138-47 (2003) PMID:12923261
